Urea degradation in Trichormus variabilis (strain ATCC 29413 / PCC 7937) (Anabaena variabilis)

Class: Nitrogen metabolism

Sub-pathway: CO(2) and NH(3) from urea (urease route)
Step 1 of 1: Urease subunit gamma, gene ureA (Ava_3621), UniProt Q3M709, EC 3.5.1.5
  urea + 2 H2O + H(+) = hydrogencarbonate + 2 NH4(+) [RHEA:20557]
  Location: Cytoplasm
  Evidence for the pathway: by sequence model
Step 1 of 1: Urease subunit beta, gene ureB (Ava_3620), UniProt Q3M710, EC 3.5.1.5
  urea + 2 H2O + H(+) = hydrogencarbonate + 2 NH4(+) [RHEA:20557]
  Location: Cytoplasm
  Evidence for the pathway: by sequence model
Step 1 of 1: Urease subunit alpha, gene ureC (Ava_3618), UniProt Q3M712, EC 3.5.1.5
  urea + 2 H2O + H(+) = hydrogencarbonate + 2 NH4(+) [RHEA:20557]
  Cofactors: Ni cation
  Location: Cytoplasm
  Evidence for the pathway: by sequence model
